Photoreceptor cell outer segment organization enabled by ift27 Drer
GO-CAM causal activity model. Organism: Danio rerio.

Activities:
1. activity of ift27 [mutant phenotype: PMID 38310983]
   is causally upstream of or within photoreceptor cell outer segment organization [mutant phenotype: PMID 38310983]

Gene products: ift27